MNXR137349: Peroxisomal 2,4-dienoyl-CoA reductase SPS19

Reaction: trans-2,4-C14-CoA + NADPH = trans-2-C14-CoA + NADP(+)
Not balanced or not checked.

The same reaction in each source database:
- ModelSEED rxn13092 (Peroxisomal 2,4-dienoyl-CoA reductase SPS19; 2,4-dienoyl-CoA reductase SPS19; SPS19_6): NADPH + H+ + trans-2,4-C14-CoA = NADP + trans-2-C14-CoA
